A compound

Properties
* Formula: C20H42O7P2
* Exact mass: 456.2406
* Mol weight: 456.49

Reactions
* Geranylgeranyl diphosphate + 3 H+ + 3 NADPH <=> this compound + 3 NADP+ (R02063, EC 1.3.1.83)
* this compound + Chlorophyllide <=> Bacteriopheophytin + Magnesium cation + Diphosphate (R04795)
* Chlorophyllide + this compound <=> Chlorophyll a + Diphosphate (R06284, EC 2.5.1.62)
* this compound + Homogentisate <=> 2-Methyl-6-phytylquinol + Diphosphate + CO2 (R07500, EC 2.5.1.115)
* Tetrahydrogeranylgeranyl diphosphate + NADPH + H+ <=> this compound + NADP+ (R08756, EC 1.3.1.-)
* Chlorophyllide b + this compound <=> Chlorophyll b + Diphosphate (R09067, EC 2.5.1.62)
* this compound + 2-Carboxy-1,4-naphthoquinone <=> 2-Phytyl-1,4-naphthoquinone + Diphosphate + CO2 (R12255, EC 2.5.1.130)

Pathways
* Ubiquinone and other terpenoid-quinone biosynthesis (map00130)
* Terpenoid backbone biosynthesis (map00900)
* Biosynthesis of plant secondary metabolites (map01060)
* Metabolic pathways (map01100)
* Biosynthesis of secondary metabolites (map01110)
* Biosynthesis of cofactors (map01240)

Modules
* Tocopherol/tocotorienol biosynthesis, homogentisate + phytyl/geranylgeranyl-PP => tocopherol/tocotorienol (M00112)
* Phylloquinone biosynthesis, chorismate (+ phytyl-PP) => phylloquinol (M00932)

Classification
* Lipids > PR  Prenol lipids > PR01 Isoprenoids > PR0104 C20 isoprenoids (diterpenes) > PR010401 Acyclic diterpenoids
* Phytochemical compounds > Terpenoids > Diterpenoids (C20) > Linear diterpenes

Name of this compound: Phytyl diphosphate
KEGG compound C05427

Cross-references
* PubChem: 7791
* ChEBI: 75837
* LIPIDMAPS: LMPR0104010008 LMPR0104010017
* KNApSAcK: C00007255
* NIKKAJI: J841.050J
